Reaction: H(+) + two disacharide linked murein units, tetrapeptide crosslinked tetrapeptide (A2pm->D-ala) (middle of chain) + H2O = Two linked disacharide tetrapeptide murein units (uncrosslinked, middle of chain)
Mass and charge balanced.
Compounds:
- H(+) (MNXM1; mnx:PROTON), H, charge 1, SMILES [H+]
- two disacharide linked murein units, tetrapeptide crosslinked tetrapeptide (A2pm->D-ala) (middle of chain) (MNXM737824; metacycM:CPD0-2270), C74H111N14O39, charge -5, SMILES CC(=O)NC1=COC(CO)C2OC3OC(CO)C(OC4OC(CO)C(OC5OC(CO)C(O)C(O)C5NC(C)=O)C(OC(C)C(=O)NC(C)C(=O)NC(CCC(=O)[O-])C(=O)NC(CCCC(N)C(=O)[O-])C(=O)NC(C)C(=O)NC(C(=O)[O-])CCCC(C(=O)NC(C)C(=O)[O-])NC(=O)C(CCC(=O)[O-])NC(=O)C(C)NC(=O)C(C)OC12)C4NC(C)=O)C(O)C3NC(C)=O
- H2O (WATER; mnx:WATER), H2O, charge 0, SMILES [H]O[H]
- Two linked disacharide tetrapeptide murein units (uncrosslinked, middle of chain) (MNXM741019; biggM:murein4p4p), C74H114N14O40, charge -4, SMILES CC(=O)NC1=COC(CO)C(OC2OC(CO)C(OC3OC(CO)C(OC4OC(CO)C(O)C(O)C4NC(C)=O)C(OC(C)C(=O)NC(C)C(=O)NC(CCC(=O)[O-])C(=O)NC(CCCC([NH3+])C(=O)[O-])C(=O)NC(C)C(=O)[O-])C3NC(C)=O)C(O)C2NC(C)=O)C1OC(C)C(=O)NC(C)C(=O)NC(CCC(=O)[O-])C(=O)NC(CCCC([NH3+])C(=O)[O-])C(=O)NC(C)C(=O)[O-]

The same reaction in each source database:
- BiGG: Two linked disacharide tetrapeptide murein units (uncrosslinked, middle of chain) = H2O H2O + Two disacharide linked murein units, tetrapeptide corsslinked tetrapeptide (A2pm->D-ala) (middle of chain)

Names: Murein D,D-endopeptidase (murein4px4p) (periplasm)

Source identifiers: BiGG MDDEP1pp
MetaNetX MNXR152200
